Causal activity model. Organism: Mus musculus.

Other statements:
- Gm14744 (located in extracellular region (part of saliva)) [PMID 27577013]

Gene products: Gm14744

Model: Mouse salivary proteome - PMID:27577013